Pathway figure: Human G protein-coupled receptor (GPCR) signaling pathway proteins that are conserved across the diatom genomes and EST libraries
Paper: Identification of G protein-coupled receptor signaling pathway proteins in marine diatoms using comparative genomics. Jesse A Port, et al. BMC Genomics. 2013;14:503-503. PMC3727952, F2

Caption: Human G protein-coupled receptor (GPCR) signaling pathway proteins that are conserved across the diatom genomes and EST libraries. Conservation is based on BLAST sequence similarity criteria consisting of an e-value <10-5, <10-10, or 10-20 over a minimum alignment length of 100 amino acids unless specified otherwise. Homology to the G protein γ-subunit and RGS was identified using the Pfam database and HMMER. Note that this is an abbreviated representation of the GPCR signaling pathway that includes the primary components and a selection of the major downstream effectors. aDue to the absence of human homologs, the BLAST search space for GPCRs, the Gγ-subunit and RGS was expanded to include all organisms. Gα(i), Gi alpha subunit protein; Gα(q), Gq alpha subunit protein; Gα(s), Gs alpha subunit protein; Gα(12/13), Gi alpha subunit protein 12/13; GRK, G protein-coupled receptor kinase; MAPK/ERK, mitogen-activated protein kinases/extracellular signal-regulated kinases; NF-kB, nuclear factor-kappa B; PI3/PI4 kinases, phosphatidylinositide 3- and 4- kinases; PLCβ, phospholipase C beta; Raf, RAF proto-oncogene serine/threonine-protein kinase; Rap1GAP, Rap1-GTPase activating protein; RasGAP, Ras GTPase activating protein; RhoGEF, Rho guanine nucleotide exchange factor; RGS, regulator of G protein signaling.
